Amsacrine
organism not stated, Comparative Toxicogenomics Database, MeSH D000677

Amsacrine results in decreased activity of protein:
- TOP2A, TOP2B (PMID 16549872)

Effects on cell and tissue processes:
- Amsacrine results in increased nucleic acid phosphodiester bond hydrolysis (PMID 11716434, 2427489)
- Azacitidine promotes the reaction [Amsacrine results in increased nucleic acid phosphodiester bond hydrolysis] (PMID 2427489)
- Cytarabine promotes the reaction [Amsacrine results in increased nucleic acid phosphodiester bond hydrolysis] (PMID 2427489)
- Hydroxyurea promotes the reaction [Amsacrine results in increased nucleic acid phosphodiester bond hydrolysis] (PMID 2427489)
